Receptor: Slc27a5
Organism: Mus musculus
Protein name: Long-chain fatty acid transport protein 5

Ligands in cell-cell communication lists:
Arachidonic acid: listed by MEBOCOST; metabolite transporter
Dihomo-gamma-linolenic acid: listed by MEBOCOST; metabolite transporter
Linoleic acid: listed by MEBOCOST; metabolite transporter
Oleic acid: listed by MEBOCOST; metabolite transporter
Palmitic acid: listed by MEBOCOST; metabolite transporter
Stearic acid: listed by MEBOCOST; metabolite transporter
alpha-Linolenic acid: listed by MEBOCOST; metabolite transporter
gamma-Linolenic acid: listed by MEBOCOST; metabolite transporter